Left side:
- kanamycin A [kanamycin A(4+)]: CHEBI:58214; formula C18H40N4O11, charge 4; SMILES [NH3+]C[C@H]1O[C@H](O[C@H]2[C@H](O)[C@@H](O[C@H]3O[C@H](CO)[C@@H](O)[C@H]([NH3+])[C@H]3O)[C@H]([NH3+])C[C@@H]2[NH3+])[C@H](O)[C@@H](O)[C@@H]1O
- dGTP [dGTP(4−)]: CHEBI:61429; formula C10H12N5O13P3, charge -4; SMILES Nc1nc2c(ncn2[C@H]2C[C@H](O)[C@@H](COP(=O)([O-])OP(=O)([O-])OP(=O)([O-])[O-])O2)c(=O)[nH]1
Right side:
- 4'-(2'-deoxyguanylyl)kanamycin A [4'-(2'-deoxyguanylyl)kanamycin A(3+)]: CHEBI:233248; formula C28H51N9O17P, charge 3; SMILES Nc1nc2c(ncn2[C@H]2C[C@H](O)[C@@H](COP(=O)([O-])O[C@H]3[C@H](O)[C@@H](O)[C@@H](O[C@H]4[C@H](O)[C@@H](O[C@H]5O[C@H](CO)[C@@H](O)[C@H]([NH3+])[C@H]5O)[C@H]([NH3+])C[C@@H]4[NH3+])O[C@@H]3C[NH3+])O2)c(=O)[nH]1
- diphosphate [diphosphate(3−)]: CHEBI:33019; formula HO7P2, charge -3; SMILES O=P([O-])([O-])OP(=O)([O-])O
Reaction SMILES (left to right): [NH3+]C[C@H]1O[C@H](O[C@H]2[C@H](O)[C@@H](O[C@H]3O[C@H](CO)[C@@H](O)[C@H]([NH3+])[C@H]3O)[C@H]([NH3+])C[C@@H]2[NH3+])[C@H](O)[C@@H](O)[C@@H]1O.N/C1=N/C2=C(N=CN2[C@H]2C[C@H](O)[C@@H](COP(=O)([O-])OP(=O)([O-])OP(=O)([O-])[O-])O2)C(=O)N1>>NC1=NC2=C(/N=C\N2[C@H]2C[C@H](O)[C@@H](COP(=O)([O-])O[C@H]3[C@H](O)[C@@H](O)[C@@H](O[C@H]4[C@H](O)[C@@H](O[C@H]5O[C@H](CO)[C@@H](O)[C@H]([NH3+])[C@H]5O)[C@H]([NH3+])C[C@@H]4[NH3+])O[C@@H]3C[NH3+])O2)C(=O)N1.O=P([O-])([O-])OP(=O)([O-])O
Status: approved, chemically balanced.

Enzymes curated in Swiss-Prot (2 proteins, 2 organisms):
- Staphylococcus aureus: knt, Aminoglycoside nucleotidyltransferase (4') (P05057; experimental; PMID:21040710)
- Bacillus sp: knt, Aminoglycoside nucleotidyltransferase (4') (P05058; by similarity)

Literature: PMID:21040710

These participants make up RHEA:83719: kanamycin A + dGTP = 4'-(2'-deoxyguanylyl)kanamycin A + diphosphate
